Organism: Anaeromyxobacter sp. (strain K)

Member: tRNA-cytidine(32) 2-sulfurtransferase, gene ttcA (AnaeK_0952), UniProt B4UF77, EC 2.8.1.-
  cytidine(32) in tRNA + S-sulfanyl-L-cysteinyl-[cysteine desulfurase] + AH2 + ATP => 2-thiocytidine(32) in tRNA + L-cysteinyl-[cysteine desulfurase] + A + AMP + diphosphate + H(+) [RHEA:57048]
  Cofactors: Mg(2+), [4Fe-4S] cluster
  Location: Cytoplasm
  Function: Catalyzes the ATP-dependent 2-thiolation of cytidine in position 32 of tRNA, to form 2-thiocytidine (s(2)C32). The sulfur atoms are provided by the cysteine/cysteine desulfurase (IscS) system.
  Evidence for the pathway: by sequence model

Pathway: tRNA modification in Anaeromyxobacter sp. (strain K).
